IMP3: innate immunity interactions
Curated in InnateDB. Organism: Homo sapiens.

- EED interacts with IMP3 (physical association). anti bait coimmunoprecipitation, epithelial cell, prostate gland, PMID 24457600; affinity chromatography technology, PMID 24457600
- RNF2 interacts with IMP3 (physical association). coimmunoprecipitation, epithelial cell, prostate gland, PMID 24457600; affinity chromatography technology, PMID 24457600